Estradiol Drug Metabolism Action Pathway (SMP0143223)

Organism: Homo sapiens
Category: Drug Action

Compounds and other labels in the diagram
Estradiol